EC 4.1.1.101, malolactic enzyme (SABIO-RK enzyme)
Class: Lyases > Carbon-carbon lyases > carboxy-lyases

Reactions measured:
- L-Malate <-> CO2 + L-Lactate